# E3 ubiquitin-protein ligase ATL10/75/76/77/78
KEGG ortholog K19040
Symbol: ATL76S
EC: 2.3.2.27

Functional classification:
KEGG Orthology (KO) > Brite Hierarchies > Protein families: genetic information processing > Ubiquitin system
Enzymes > 2. Transferases > 2.3  Acyltransferases > 2.3.2  Aminoacyltransferases > 2.3.2.27  RING-type E3 ubiquitin transferase
Ubiquitin system > Ubiquitin ligases (E3) > Single Ring-finger type E3 > ATL proteins

Genes in model organisms:
Arabidopsis thaliana (thale cress): AT1G49200, AT1G49210, AT1G49220, AT1G49230, AT3G18773
Oryza sativa japonica (Japanese rice): 107278421

References:
Stone SL et al. Functional analysis of the RING-type ubiquitin ligase family of Arabidopsis. Plant Physiol 137:13-30 (2005) PMID:15644464
